A drug

[Properties]
Formula: C3H7NO2S. HCl. H2O
Exact mass: 175.0070
Mol weight: 175.64

[Efficacy]
Supplement (amino acid)

This drug is Cysteine hydrochloride (USP).
KEGG drug D02326
Also called: L-Cysteine hydrochloride hydrate (JP18); Elcys (TN)

[Classification]
Risk category of Japanese OTC drugs > Third-class OTC drugs > Inorganic and organic chemicals > L-Cysteine
Drugs listed in the Japanese Pharmacopoeia > Chemicals

[Comment]
Product: D02326<US>
Product (mixture): D04990<JP>

[Cross-references]
CAS: 7048-04-6
PubChem: 7849385
LigandBox: D02326
NIKKAJI: J1.591.902G
